PqqA-Proteins (cpd27908) in ModelSEED biochemistry

formula C20H22N5O8R5, charge 0; SMILES *[NH2+][C@@H](CCC(=O)[O-])C(=O)N[C@@H](*)C(=O)N[C@@H](*)C(=O)N[C@@H](*)C(=O)N[C@@H](Cc1ccc(O)cc1)C(*)=O

Synonyms: EXXXY peptide; a PqqA peptide; a PqqA peptide with an E-X-X-X-Y motif

MetaCyc PqqA-Proteins; ChEBI 141026

Consumed in:
- PqqA-Proteins <=> 2 H+ + PqqA-Proteins-with-linked-Glu-Tyr (rxn21461)
- S-Adenosyl-L-methionine + PqqA-Proteins <=> L-Methionine + H+ + 5'-Deoxyadenosine + PqqA-Proteins-with-linked-Glu-Tyr (rxn46443, EC 1.21.98.4)